Pathway figure: Biosynthetic pathway of nicotine and tropane alkaloids ()
Paper: Engineering tropane biosynthetic pathway in Hyoscyamus niger hairy root cultures. Lei Zhang, et al. Proc Natl Acad Sci U S A. 2004 Apr 27;101(17):6786-6791. PMC404123, Fig. 1

Caption: Biosynthetic pathway of nicotine and tropane alkaloids (). ArgDC, arginine decarboxylase; OrnDC, ornithine decarboxylase; PMT, putrescine N-methyltransferase; DAO, diamine oxidase; TR, tropinone reductase; H6H, hyoscyamine 6β-hydroxylase. [Adapted with permission from ref. (Copyright 1994, Annual Reviews, Inc.).]
